Curated chemical-gene interactions, Comparative Toxicogenomics Database
Organism: Drosophila melanogaster

Interactions in context:
- the compound inhibits the reaction [EST-6 protein results in increased metabolism of Formic Acid Esters] (PMID 30586)

Compound: Physostigmine (MeSH D010830)
